# protein SDA1
KEGG ortholog K14856
Symbol: SDA1, SDAD1

Functional classification
- KEGG Orthology (KO) > Brite Hierarchies > Protein families: genetic information processing > Ribosome biogenesis
- Ribosome biogenesis > Eukaryotic type > Pre-60S particles > Other pre-60S particles

Genes in model organisms
- Homo sapiens (human): SDAD1
- Mus musculus (house mouse): Sdad1
- Drosophila melanogaster (fruit fly): Mys45A
- Caenorhabditis elegans (nematode): pro-3
- Saccharomyces cerevisiae (budding yeast): SDA1
- Arabidopsis thaliana (thale cress): AT1G13160, AT4G31520
- Rattus norvegicus (rat): Sdad1
- Danio rerio (zebrafish): sdad1
- Schizosaccharomyces pombe (fission yeast): sda1
- Oryza sativa japonica (Japanese rice): 4337094

References
- Babbio F et al. Expression and localization studies of hSDA, the human ortholog of the yeast SDA1 gene. Cell Cycle 3:486-90 (2004) doi:10.4161/cc.3.4.792
- Buscemi G et al. The Saccharomyces cerevisiae SDA1 gene is required for actin cytoskeleton organization and cell cycle progression. J Cell Sci 113 ( Pt 7):1199-211 (2000)
